Organism: Homo sapiens
Source: CollecTRI
Content: signed transcription factor to target gene interactions collected from curated and text-mined resources

Activated targets (171):
- ABCA1: ExTRI, GEREDB, NTNU curated; PMID 11172721, 11742860, 11785957, 12595494, 16530456, 17026988, 18511057, 18758514, 18761326, 20419060, 20951680, 22305277 and 2 more
- ABCA12: ExTRI, NTNU curated; PMID 17611579
- ABCG1: GEREDB; PMID 15578089, 17848583, 20170635, 20419060, 20675829
- ABCG2: ExTRI, GEREDB, NTNU curated, SIGNOR, TRRUST; PMID 16785230, 18086804, 18288266
- ACAT1: TRRUST; PMID 19049899
- ACSL1: ExTRI, NTNU curated; PMID 23426369
- ADIPOQ: ExTRI, GEREDB, NTNU curated, TRRUST; PMID 11533050, 12829629, 12927809, 15764598, 16803864, 18296319, 18373719, 18804108, 19324019, 19833717, 19843873, 19954946 and 5 more
- ADIPOR2: ExTRI, NTNU curated; PMID 16609881
- ALB: ExTRI, NTNU curated; PMID 19932685
- ANGPTL4: ExTRI, GEREDB, NTNU curated, TRRUST; PMID 14570927, 15190076, 19934321, 23518684
- APMAP: GEREDB; PMID 20552250
- APOC4: ExTRI, GEREDB, NTNU curated; PMID 18809223
- APOE: ExTRI, GEREDB, GOA, NTNU curated; PMID 15339912, 18382765, 20419060
- AQP1: GEREDB; PMID 18997160
- AQP7: GEREDB; PMID 18997160
- ARRDC3: GEREDB; PMID 16269462
- ATP2A2: ExTRI, GEREDB, NTNU curated, TRRUST; PMID 18071073, 22240811
- BAD: TRRUST; PMID 14960510
- BCO1: ExTRI, GEREDB, NTNU curated; PMID 16504037, 24071514
- BMAL1: SIGNOR; PMID 19041764
- BRS3: TRRUST; PMID 17355223
- CALR: ExTRI, NTNU curated; PMID 18606846
- CAT: ExTRI, NTNU curated, TRRUST; PMID 12456800, 16951334, 20075562
- CCL11 (C-C motif chemokine ligand 11): CytReg, ExTRI, NTNU curated; PMID 15531761
- CCNA2: GEREDB; PMID 20300579
- CD14: GEREDB; PMID 15741503, 17237441
- CD1D: ExTRI, GEREDB, NTNU curated; PMID 16982809
- CD36: ExTRI, NTNU curated, Pavlidis2021, TRRUST; PMID 10432118, 11595817, 11795270, 11867619, 14752028, 15104237, 16407258, 16556603, 16959872, 17322100, 18072748, 18242221 and 3 more
- CD83: GEREDB, TRRUST; PMID 15356156, 20672290
- CDH1: ExTRI, GEREDB, NTNU curated; PMID 20234816, 21159608, 22472882
- CDKN1A: ExTRI, GEREDB, NTNU curated, TRRUST; PMID 15041706, 15345676, 16091736, 16985067, 18509005, 19103521, 19208833, 19551868
- CDKN1B: ExTRI, GEREDB, NTNU curated; PMID 11034103, 15763423
- CDKN2A: ExTRI, GEREDB, NTNU curated; PMID 18544633
- CEBPA: ExTRI, GEREDB, NTNU curated, SIGNOR, TFactS, TRRUST; PMID 12215492, 15867211, 16431920, 17272924, 18188158, 19583951, 23981481
- CGB8: GEREDB; PMID 11564716
- CIC: ExTRI, NTNU curated; PMID 22249025, 23370576
- CIDEC: ExTRI, NTNU curated; PMID 22790028
- CITED2: ExTRI, NTNU curated; PMID 23212831
- CPT1B: SIGNOR, TRRUST; PMID 15356291
- CTSL: ExTRI, NTNU curated; PMID 21700710
- CTSS: GEREDB; PMID 20630681
- CXCL3: CytReg; PMID 27512010
- CXCR1: ExTRI, NTNU curated; PMID 18292390
- CXCR2: ExTRI, GEREDB, NTNU curated, SIGNOR; PMID 18292390
- CYP26B1: GEREDB; PMID 19884280
- CYP2J2: GEREDB; PMID 19944311
- DBI: ExTRI, GEREDB, NTNU curated, TRRUST; PMID 12015306, 16055366, 16171799, 16411019
- DDAH2: GEREDB; PMID 16097370
- DDIT3: GEREDB; PMID 15315910
- DGAT1: GEREDB; PMID 17671740, 20124729
- DLK1: ExTRI, NTNU curated; PMID 21585338
- DUSP1: GEREDB; PMID 20226009
- ELOVL3 (ELOVL fatty acid elongase 3): ExTRI, GEREDB, NTNU curated; PMID 17726147, 22436697
- ERO1A: GEREDB, TRRUST; PMID 17452443, 18177270
- ESRRA: ExTRI, GEREDB, NTNU curated; PMID 15821111, 20519122
- FABP1: GEREDB; PMID 15687259, 17826730
- FABP4: ExTRI, GEREDB, NTNU curated, SIGNOR, TRRUST; PMID 10425206, 10935488, 11574398, 16854242, 17322100, 20160124, 20656057, 21047783, 23805908, 8943212, 9831621
- FAM3A: ExTRI, NTNU curated; PMID 23562554
- FAS: GEREDB; PMID 15644454, 20416398
- FASLG: ExTRI, GEREDB, NTNU curated, TRRUST; PMID 12707336, 18293083
- FGF1: ExTRI, NTNU curated, TRRUST; PMID 22522926
- FGF21: ExTRI, GEREDB, NTNU curated; PMID 17954559, 18467542, 19906798
- FLG: GEREDB; PMID 15245430
- FOXP3: GEREDB; PMID 21057085
- FXN: GEREDB; PMID 19104905
- G6PC1: GEREDB; PMID 12416993
- GADD45A: ExTRI, GEREDB, NTNU curated; PMID 12881480, 15064713
- GCK: ExTRI, GEREDB, NTNU curated; PMID 17994217, 19366697
- GDF15: GEREDB, TRRUST; PMID 14662774, 20385121
- GIPR: ExTRI, GEREDB, NTNU curated; PMID 20332343, 21245029
- GK: ExTRI, NTNU curated, TRRUST; PMID 11872666, 14749268
- GPA33: ExTRI, NTNU curated; PMID 19551868
- GPAM: GEREDB; PMID 20719759
- GPAT4: GEREDB; PMID 20719759
- GPIHBP1: GEREDB; PMID 18787041, 19369870
- GPX3: GEREDB; PMID 18936159
- GSTA2: GEREDB; PMID 15150131
- GSTZ1: GEREDB; PMID 16376852
- HCAR1 (hydroxycarboxylic acid receptor 1): ExTRI, GEREDB, NTNU curated; PMID 19633298
- HCAR2: ExTRI, GEREDB, NTNU curated; PMID 19633298
- HGF: ExTRI, NTNU curated; PMID 11292834, 16291834, 22472882, 24569592
- HK2: ExTRI, NTNU curated; PMID 22334075
- HMOX1: ExTRI, GEREDB, NTNU curated, TRRUST; PMID 17413033, 19734319, 19797172, 21571064
- HSPA9: GOA; PMID 29182484
- IDE: ExTRI, GEREDB, NTNU curated; PMID 19383491
- IFNG: CytReg, ExTRI, NTNU curated; PMID 15187132, 19160541
- IGFBP1: GEREDB; PMID 16131582
- IL10: ExTRI, NTNU curated, SIGNOR; PMID 20553736
- INSIG1: ExTRI, NTNU curated; PMID 15073165
- IRF1: ExTRI, GEREDB, NTNU curated; PMID 14656743
- IVL: ExTRI, GEREDB, NTNU curated; PMID 17330131, 18077140
- KL: GEREDB; PMID 16709611, 18547997, 18756295
- KLF4: ExTRI, GEREDB, NTNU curated, TRRUST; PMID 15687259, 19551868, 20385121, 23275339
- KMT5A: GEREDB; PMID 19414603
- LEP: ExTRI, GEREDB, NTNU curated; PMID 15764598, 19689798, 19954946, 20473515, 23254958, 9030601
- LIPE: ExTRI, GEREDB, NTNU curated, TRRUST; PMID 16269451, 17134676
- LORICRIN: GEREDB; PMID 15245430
- LPL: ExTRI, NTNU curated; PMID 10098492, 17658475, 18948972, 8895578
- LRP2: ExTRI, NTNU curated; PMID 21311715
- MC2R: ExTRI, NTNU curated; PMID 16997835
- MFN2 (mitofusin 2): GOA; PMID 29182484
- MIF: ExTRI, GEREDB, NTNU curated; PMID 18703634, 20093039
- MOGAT1: ExTRI, NTNU curated; PMID 22869740
- MRAP: ExTRI, NTNU curated; PMID 23994134
- MRC1: GEREDB; PMID 14499109, 19535643
- MUC1: ExTRI, GEREDB, NTNU curated; PMID 15572671, 20484415
- NAMPT: ExTRI, GEREDB, NTNU curated; PMID 17268065, 20608974
- NFKBIA (NFKB inhibitor alpha): GEREDB; PMID 15778364
- NFKBIB: GEREDB; PMID 15778364
- NOCT: GEREDB; PMID 20685873
- NOS3 (nitric oxide synthase 3): ExTRI, GEREDB, NTNU curated; PMID 15590897, 16020752, 19666848, 19732722
- NR1D1: ExTRI, NTNU curated, SIGNOR, TFactS; PMID 12821652, 15733732
- NR1H3: ExTRI, GOA, NTNU curated, TRRUST; PMID 11604492, 14703507, 16959872, 24751522
- NR3C1: GEREDB; PMID 14551261
- PC: ExTRI, NTNU curated, TFactS; PMID 15917242
- PCK1: ExTRI, NTNU curated; PMID 11399762, 11728630, 12560325, 20124556, 21406501, 21450790, 7799943, 9518257
- PCSK9 (proprotein convertase subtilisin/kexin type 9): ExTRI, NTNU curated; PMID 22593575
- PDX1: ExTRI, GEREDB, NTNU curated; PMID 16489446, 18718916, 19237535, 20332343
- PEX11A (peroxisomal biogenesis factor 11 alpha): ExTRI, NTNU curated; PMID 14729975
- PLAAT3: ExTRI, GEREDB; PMID 18664718
- PLIN1 (perilipin 1): ExTRI, NTNU curated; PMID 14704148, 14726448, 14729975, 15111493, 16567422, 18187772, 19324970
- PLIN2: ExTRI, GEREDB, NTNU curated, TRRUST; PMID 11420178, 14671211, 15764152, 15827101, 16403437, 17322100, 19383873, 19571381, 20030713, 20950277
- PLIN5: GEREDB; PMID 20643096
- PNPLA2: ExTRI, GEREDB, NTNU curated; PMID 17848638, 18189154
- POU2F1: GEREDB, TRRUST; PMID 12881480
- POU5F1: ExTRI, NTNU curated; PMID 23998797
- PPARA: GEREDB; PMID 16306350, 19136982, 20064974, 20558736
- PPARGC1A: ExTRI, GOA, NTNU curated, SIGNOR; PMID 16513826, 29182484, 32991581
- PPARGC1B: GEREDB; PMID 20519122
- PRODH: ExTRI, NTNU curated; PMID 16303758
- PTEN: ExTRI, NTNU curated, TRRUST; PMID 11378386, 16425225, 16775433, 18065496, 20198337, 23867870
- RARB: ExTRI, NTNU curated, TRRUST; PMID 12839938, 18075297
- RARRES2: ExTRI, GEREDB, NTNU curated; PMID 19929432, 21572083
- RBP4: ExTRI, NTNU curated; PMID 22253419
- RBP5: GEREDB; PMID 18840764
- REN: ExTRI, GEREDB, NTNU curated, TRRUST; PMID 17785633, 18483152, 20065157, 20613959, 24288524
- S1PR1: ExTRI, NTNU curated; PMID 23906789
- SAT1: DoRothEA-A, ExTRI, GEREDB, HTRI, NTNU curated, TRRUST; PMID 14506281, 14750214
- SCARB1: DoRothEA-A, ExTRI, GEREDB, HTRI, NTNU curated; PMID 12763030, 16530456, 19156545
- SCD: GEREDB; PMID 15708362, 17368438
- SDC1: ExTRI, NTNU curated; PMID 18413760
- SERPINE2: ExTRI, NTNU curated; PMID 10073956
- SESN1: ExTRI, NTNU curated; PMID 19226370
- SGK1: ExTRI, NTNU curated; PMID 12923071
- SLC22A5: ExTRI, GEREDB, NTNU curated; PMID 20558736
- SLC27A4: GEREDB; PMID 15827101
- SLC2A1: ExTRI, NTNU curated; PMID 22028710
- SLC2A2: ExTRI, NTNU curated; PMID 15886523, 16395520
- SLC5A5: TRRUST; PMID 17614769
- SLC9A3 (solute carrier family 9 member A3): GEREDB; PMID 18997160
- SOCS3 (suppressor of cytokine signaling 3): ExTRI, GEREDB, NTNU curated; PMID 18035585
- SOD1: ExTRI, GEREDB, NTNU curated; PMID 15590897, 16951334, 17337254, 19535992
- SOD2: GEREDB; PMID 19020036
- SP1: GEREDB; PMID 11777901, 15111490, 15908479, 16269451
- STAR: ExTRI, GEREDB, NTNU curated; PMID 19272380, 19698295
- SYK: ExTRI, NTNU curated; PMID 22472882
- TFAM: GOA; PMID 29182484
- TP53: DoRothEA-A, ExTRI, HTRI, NTNU curated, TRRUST; PMID 14960510, 16887883
- TRARG1: ExTRI, GEREDB, NTNU curated; PMID 17689857, 20204174
- TYR: GEREDB; PMID 18444964
- UCP1: DoRothEA-A, ExTRI, NTNU curated, SIGNOR; PMID 10529360, 11829740, 11875072, 12525499, 12807871, 23554809, 32991581, 8668156
- UCP2: ExTRI, GEREDB, NTNU curated; PMID 11150307, 18398502, 20360005, 9832429
- UCP3: ExTRI, NTNU curated; PMID 24391766
- UGT1A9: GEREDB, NTNU curated, TRRUST; PMID 12582161
- UPK1A: GEREDB; PMID 18688264
- UPK2: GEREDB; PMID 18688264
- UPK3A: GEREDB; PMID 18688264
- VDAC1: GOA; PMID 29182484
- VEGFA: ExTRI, GEREDB, NTNU curated; PMID 11996104, 16400517, 16753211, 16904074, 17320065
- VLDLR: ExTRI, NTNU curated, TRRUST; PMID 19706614, 19861583, 23811271
- YWHAE: ExTRI, GEREDB, NTNU curated; PMID 19221220, 20127524

Repressed targets (120):
- ACTA2 (actin alpha 2, smooth muscle): GOA; PMID 28467929
- ACTG2 (actin gamma 2, smooth muscle): GEREDB; PMID 12055599, 14702344, 15077315, 20037602
- ADAMTS4 (ADAM metallopeptidase with thrombospondin type 1 motif 4): GEREDB; PMID 14534304
- AGER (advanced glycosylation end-product specific receptor): GEREDB, TRRUST; PMID 16368901, 18538667, 18855759, 19902320, 20004657
- AGT (angiotensinogen): ExTRI, NTNU curated; PMID 19564408
- AGTR1 (angiotensin II receptor type 1): ExTRI, GEREDB, NTNU curated; PMID 11409645, 11416035, 16938288, 20890053, 22282354
- APOB (apolipoprotein B): GEREDB, TRRUST; PMID 16542871
- APOBR (apolipoprotein B receptor): TRRUST; PMID 12700342
- APP (amyloid beta precursor protein): GEREDB; PMID 10632585, 16787414, 16828233, 17112302, 20413872
- AR (androgen receptor): GEREDB; PMID 18335975
- BACE1 (beta-secretase 1): ExTRI, NTNU curated; PMID 16407166, 16904810
- BCL2L1 (BCL2 like 1): TRRUST; PMID 14960510
- BGLAP (bone gamma-carboxyglutamate protein): ExTRI, GEREDB, NTNU curated; PMID 12704187
- CCL2 (C-C motif chemokine ligand 2): GEREDB; PMID 10930382, 11606585, 12110006, 15531761, 15659119, 16105976, 16155367, 17255125, 18060855, 18226310, 20473515, 20508203 and 1 more
- CCL20 (C-C motif chemokine ligand 20): ExTRI, NTNU curated; PMID 21109018
- CCL3 (C-C motif chemokine ligand 3): GEREDB; PMID 15698832
- CCL5 (C-C motif chemokine ligand 5): ExTRI, GEREDB, NTNU curated; PMID 11932328, 12909507, 20663893
- CCN2 (cellular communication network factor 2): ExTRI, GEREDB, GOA, NTNU curated; PMID 11590167, 16306131, 16723090, 18274641, 18991162, 19466435, 19902320, 31023188
- CCND1 (cyclin D1): ExTRI, GEREDB, NTNU curated, TRRUST; PMID 11287611, 14764597, 15041706, 15193259, 15486348, 18927468, 19075513, 20651819, 23455892
- CCNE1 (cyclin E1): TRRUST; PMID 14960510
- CCR2 (C-C motif chemokine receptor 2): GEREDB; PMID 16908772
- CCR7 (C-C motif chemokine receptor 7): GEREDB; PMID 17330136
- CD40 (CD40 molecule): ExTRI, GEREDB, NTNU curated; PMID 14634082, 17183189
- CD5L (CD5 molecule like): ExTRI, GEREDB, NTNU curated; PMID 16127159
- CDH2 (cadherin 2): ExTRI, NTNU curated; PMID 21159608
- CFD (complement factor D): GEREDB; PMID 8923470
- CFLAR (CASP8 and FADD like apoptosis regulator): GEREDB, TRRUST; PMID 17172826
- CIITA (class II major histocompatibility complex transactivator): ExTRI, GEREDB, NTNU curated, TRRUST; PMID 11861426, 17611194, 19358337
- COL10A1 (collagen type X alpha 1 chain): GEREDB; PMID 16023420, 20414969
- COL3A1 (collagen type III alpha 1 chain): GEREDB; PMID 18278065
- COPS5 (COP9 signalosome subunit 5): ExTRI, GEREDB, NTNU curated; PMID 18593980
- CSF1 (colony stimulating factor 1): CytReg, GEREDB, TRRUST; PMID 18566389
- CSN2 (casein beta): GEREDB; PMID 12869640
- CTNNB1 (catenin beta 1): ExTRI, GEREDB, NTNU curated, SIGNOR; PMID 12021175, 14764597, 15190077, 19075513, 20303941
- CX3CR1 (C-X3-C motif chemokine receptor 1): GEREDB; PMID 16908772, 19850645
- CXCL11 (C-X-C motif chemokine ligand 11): GEREDB; PMID 10843708
- CXCL8 (C-X-C motif chemokine ligand 8): ExTRI, GEREDB, NTNU curated; PMID 12695526, 15331599, 15720834, 16303327, 18485432, 19395102, 20107546, 20554962, 20889551
- CYBA (cytochrome b-245 alpha chain): GEREDB; PMID 11172467
- CYP19A1 (cytochrome P450 family 19 subfamily A member 1): ExTRI, NTNU curated; PMID 10749129, 11476957, 12130549, 15459115, 22787115
- CYP1A1 (cytochrome P450 family 1 subfamily A member 1): ExTRI, NTNU curated; PMID 15521013, 18308446
- CYP3A7 (cytochrome P450 family 3 subfamily A member 7): GEREDB; PMID 12958193
- EGFR (epidermal growth factor receptor): ExTRI, GEREDB, NTNU curated, TRRUST; PMID 15486348, 18288266, 18332871, 23370527
- F3 (coagulation factor III, tissue factor): ExTRI, NTNU curated; PMID 22140576
- FLT1 (fms related receptor tyrosine kinase 1): ExTRI, GEREDB, NTNU curated; PMID 12921977, 17320065
- FN1 (fibronectin 1): ExTRI, GEREDB, NTNU curated; PMID 12055599, 14693716, 15908479, 16321227, 18278065, 19466435
- FOS (Fos proto-oncogene, AP-1 transcription factor subunit): ExTRI, GEREDB, NTNU curated; PMID 10678274, 18059282, 23657115
- GCG (glucagon): ExTRI, NTNU curated; PMID 11707457, 17962386
- GLS (glutaminase): SIGNOR; PMID 33754076
- HSD11B1 (hydroxysteroid 11-beta dehydrogenase 1): GEREDB; PMID 11278270
- ICAM1 (intercellular adhesion molecule 1): GEREDB, TRRUST; PMID 10512746, 10645917, 17183189, 17425601, 17610002, 18206249, 19345798, 19524923
- IFNB1 (interferon beta 1): CytReg, ExTRI; PMID 21148557, 21571064
- IGF1 (insulin like growth factor 1): GEREDB; PMID 18394717, 20064783, 20685873
- IL13 (interleukin 13): ExTRI, NTNU curated; PMID 19103521
- IL2 (interleukin 2): CytReg, ExTRI, GEREDB, NTNU curated; PMID 10671476, 11726648, 15187132, 16611855, 19217272, 19712756
- IL5 (interleukin 5): GEREDB; PMID 11093153, 19307774
- IL6 (interleukin 6): ExTRI, GEREDB, NTNU curated; PMID 12215492, 15526907, 16155367, 16794398, 17906687, 18762411, 18927280, 18973594, 19067726, 19289654, 19395102, 20376096 and 1 more
- INS (insulin): ExTRI, GEREDB, NTNU curated; PMID 19338578
- INSR (insulin receptor): ExTRI, GEREDB, NTNU curated; PMID 11334412, 18310298
- KLF6 (KLF transcription factor 6): GEREDB; PMID 19808645
- LDLR (low density lipoprotein receptor): ExTRI, GEREDB, NTNU curated; PMID 19594758, 19681867, 22593575
- MAF (MAF bZIP transcription factor): ExTRI, GEREDB, NTNU curated; PMID 14521912
- MAP3K14 (mitogen-activated protein kinase kinase kinase 14): ExTRI, NTNU curated; PMID 16461467
- MAP4K4 (mitogen-activated protein kinase kinase kinase kinase 4): ExTRI, NTNU curated; PMID 16461467
- MAT2A (methionine adenosyltransferase 2A): ExTRI, NTNU curated; PMID 22271545
- MCM7 (minichromosome maintenance complex component 7): ExTRI, GEREDB, NTNU curated; PMID 12677008, 20300579
- MMP1 (matrix metallopeptidase 1): DoRothEA-A, ExTRI, GEREDB, HTRI, NTNU curated, TRRUST; PMID 11869069, 15090544, 19046432, 19296842
- MMP12 (matrix metallopeptidase 12): GEREDB, NTNU curated; PMID 16127159
- MMP13 (matrix metallopeptidase 13): GEREDB, NTNU curated; PMID 11263774, 19046432, 19296842, 22472882
- MMP2 (matrix metallopeptidase 2): GEREDB; PMID 15838654, 16609149, 17425848, 17625041, 17908458, 19345798
- MMP9 (matrix metallopeptidase 9): ExTRI, NTNU curated, TRRUST; PMID 20021931, 22207709, 22472882, 9665460
- MSR1 (macrophage scavenger receptor 1): GEREDB; PMID 11007963, 9422508
- MUC5AC (mucin 5AC, oligomeric mucus/gel-forming): GEREDB; PMID 12749691, 15265318
- MYC (MYC proto-oncogene, bHLH transcription factor): ExTRI, GEREDB, NTNU curated, TRRUST; PMID 11973610, 16405739, 17462534, 19075513
- MYD88 (MYD88 innate immune signal transduction adaptor): GEREDB; PMID 17237441
- MYOD1 (myogenic differentiation 1): GEREDB; PMID 11477074, 16838108
- MYOG (myogenin): GEREDB; PMID 16838108
- NFATC1 (nuclear factor of activated T cells 1): GEREDB; PMID 14573767, 19953004
- NOS2 (nitric oxide synthase 2): ExTRI, GEREDB, NTNU curated; PMID 10848596, 11595817, 15950726, 19997048
- ORM1 (orosomucoid 1): GEREDB; PMID 17240171
- PCNA (proliferating cell nuclear antigen): GEREDB, NTNU curated; PMID 14764597, 17389773, 19673929
- PDGFRA (platelet derived growth factor receptor alpha): GEREDB; PMID 11278956
- PDK2 (pyruvate dehydrogenase kinase 2): TRRUST; PMID 15955060
- PDK4 (pyruvate dehydrogenase kinase 4): GEREDB; PMID 11181544
- PEA15 (proliferation and apoptosis adaptor protein 15): ExTRI, NTNU curated; PMID 23105093
- PFKP (phosphofructokinase, platelet): GOA; PMID 28467929
- PGK1 (phosphoglycerate kinase 1): ExTRI, NTNU curated; PMID 21780947, 23130662
- PKM (pyruvate kinase M1/2): ExTRI, NTNU curated; PMID 23130662
- PON2 (paraoxonase 2): GEREDB; PMID 17292903
- PPP1R14A (protein phosphatase 1 regulatory inhibitor subunit 14A): GEREDB; PMID 20008283
- PRKCZ (protein kinase C zeta): ExTRI, NTNU curated; PMID 21780947
- PTGER2 (prostaglandin E receptor 2): GEREDB; PMID 14751245
- PTGES (prostaglandin E synthase): ExTRI, GEREDB, NTNU curated; PMID 15023995, 15868626, 17186945
- PTGS2 (prostaglandin-endoperoxide synthase 2): ExTRI, GEREDB, NTNU curated, TRRUST; PMID 10827178, 11278336, 11412039, 14555539, 16506021, 19578162, 19997048, 20234816, 20656057
- PTPN11 (protein tyrosine phosphatase non-receptor type 11): GEREDB; PMID 15308580
- RETN (resistin): ExTRI, GEREDB, NTNU curated, TFactS, TRRUST; PMID 12504108, 16876120, 19126543, 19564408, 20360975
- RUNX2 (RUNX family transcription factor 2): ExTRI, GEREDB, NTNU curated; PMID 12704187, 12878983, 18715135, 20589837
- S100A12 (S100 calcium binding protein A12): GEREDB; PMID 14644389
- SERPINE1 (serpin family E member 1): ExTRI, GEREDB, NTNU curated, TRRUST; PMID 10073956, 10329404, 11230363, 14581151, 15990085, 16843437, 17906687, 17995524, 18278065
- SFTPB (surfactant protein B): ExTRI, NTNU curated; PMID 12829715
- SHBG (sex hormone binding globulin): ExTRI, NTNU curated; PMID 19179433
- SIRT1 (sirtuin 1): ExTRI, NTNU curated; PMID 20660480
- SLC2A4 (solute carrier family 2 member 4): ExTRI, GEREDB, NTNU curated, TRRUST; PMID 12777391, 12777397, 16096283, 16670091, 20406953
- SLC4A1 (solute carrier family 4 member 1 (Diego blood group)): ExTRI, NTNU curated; PMID 19850645
- SLC9A1 (solute carrier family 9 member A1): ExTRI, GEREDB, NTNU curated, TRRUST; PMID 19887620, 22120719
- SPP1 (secreted phosphoprotein 1): ExTRI, GEREDB, NTNU curated; PMID 11426586, 11861425
- SREBF2 (sterol regulatory element binding transcription factor 2): ExTRI, GEREDB, NTNU curated; PMID 19681867, 19808779
- STAT3 (signal transducer and activator of transcription 3): GEREDB; PMID 12215492
- STAT5A (signal transducer and activator of transcription 5A): GEREDB; PMID 16457814
- TBXA2R (thromboxane A2 receptor): GEREDB, NTNU curated; PMID 11777901, 16499875
- TERT (telomerase reverse transcriptase): ExTRI, NTNU curated; PMID 16556873, 19912441
- TG (thyroglobulin): ExTRI, NTNU curated, TRRUST; PMID 16179407, 17614769
- TGFB1 (transforming growth factor beta 1): ExTRI, GEREDB, GOA, NTNU curated; PMID 12711314, 14693716, 14702344, 16321227, 16611854, 17625041, 17995524, 18615188, 18991162, 31023188
- TGFBR1 (transforming growth factor beta receptor 1): GOA; PMID 28467929
- TLR2 (toll like receptor 2): GEREDB; PMID 17237441
- TLR4 (toll like receptor 4): GEREDB; PMID 18846339, 19846417
- TNF (tumor necrosis factor): ExTRI, GEREDB, NTNU curated; PMID 11009565, 11124825, 14646597, 14656714, 17464333, 17532302, 19031802, 20376096, 20473515
- TNFRSF11B (TNF receptor superfamily member 11b): GEREDB, TRRUST; PMID 11485016, 12056809, 20150512
- TSHR (thyroid stimulating hormone receptor): TRRUST; PMID 17614769
- TXNIP (thioredoxin interacting protein): ExTRI, GEREDB, NTNU curated, TRRUST; PMID 19808645
- VCAM1 (vascular cell adhesion molecule 1): ExTRI, NTNU curated; PMID 11007963, 18755353

Targets with no sign in the literature, counted as activated by default (77):
- AACS (acetoacetyl-CoA synthetase): ExTRI, NTNU curated; PMID 20102333
- ACE (angiotensin I converting enzyme): GEREDB; PMID 18344629, 20613959
- ADSS2 (adenylosuccinate synthase 2): ExTRI, NTNU curated; PMID 24164426
- ALOXE3 (arachidonate epidermal lipoxygenase 3): GEREDB; PMID 20530198
- APOA1 (apolipoprotein A1): GEREDB; PMID 16530456, 17026988
- APOA2 (apolipoprotein A2): GEREDB; PMID 17026988
- APOA4 (apolipoprotein A4): ExTRI, NTNU curated; PMID 18809223
- APOM (apolipoprotein M): GEREDB; PMID 16542871
- ASS1 (argininosuccinate synthase 1): GEREDB; PMID 18375203
- BCL2 (BCL2 apoptosis regulator): DoRothEA-A, ExTRI, GEREDB, HTRI, NTNU curated, TRRUST; PMID 14960510, 15067355, 15094967, 15878253, 19956851
- BRCA1 (BRCA1 DNA repair associated): ExTRI, NTNU curated; PMID 12934104
- C1QTNF3 (C1q and TNF related 3): ExTRI, NTNU curated; PMID 15157741
- CAV1 (caveolin 1): ExTRI, GEREDB, NTNU curated, TRRUST; PMID 17764562, 18507034, 20368353
- CD1A (CD1a molecule): GEREDB; PMID 12133943, 15345223, 20672290
- CD44 (CD44 molecule (IN blood group)): GEREDB; PMID 18288266
- CD69 (CD69 molecule): GEREDB; PMID 15818060
- CD86 (CD86 molecule): GEREDB; PMID 20672290
- CDKN2B (cyclin dependent kinase inhibitor 2B): ExTRI, NTNU curated; PMID 16010433
- CES3 (carboxylesterase 3): GEREDB; PMID 14642773
- CIDEA (cell death inducing DFFA like effector a): ExTRI, NTNU curated; PMID 17462989
- CLDN2 (claudin 2): TRRUST; PMID 16688762
- CYP7A1 (cytochrome P450 family 7 subfamily A member 1): NTNU curated; PMID 17660447, 22593575
- DEFB103B (defensin beta 103B): TRRUST; PMID 20970965
- EGR1 (early growth response 1): ExTRI, NTNU curated; PMID 15023995
- ERP44 (endoplasmic reticulum protein 44): ExTRI, GEREDB, NTNU curated, TRRUST; PMID 20484463
- FABP2 (fatty acid binding protein 2): ExTRI, NTNU curated; PMID 18634911
- FABP3 (fatty acid binding protein 3): ExTRI, NTNU curated; PMID 20950277
- FST (follistatin): ExTRI, NTNU curated; PMID 17592024, 18768463
- GH1 (growth hormone 1): ExTRI, NTNU curated; PMID 15191358
- GOT1 (glutamic-oxaloacetic transaminase 1): ExTRI, GEREDB, NTNU curated; PMID 17545671
- GYS2 (glycogen synthase 2): ExTRI, NTNU curated; PMID 17437057
- HCAR3 (hydroxycarboxylic acid receptor 3): ExTRI, NTNU curated; PMID 19633298
- HLA-E (major histocompatibility complex, class I, E): ExTRI, NTNU curated; PMID 11861426, 17611194, 19358337
- HP (haptoglobin): ExTRI, NTNU curated; PMID 19952271
- HPSE (heparanase): NTNU curated; PMID 22472882
- HSPA1A (heat shock protein family A (Hsp70) member 1A): GEREDB; PMID 15315910, 19116451
- IL4 (interleukin 4): CytReg, ExTRI, GEREDB, NTNU curated; PMID 14573767, 19217272
- IRS1 (insulin receptor substrate 1): GEREDB; PMID 11334412
- JAG1 (jagged canonical Notch ligand 1): TRRUST; PMID 20436223
- KDR (kinase insert domain receptor): ExTRI, NTNU curated; PMID 15111490
- KLK15 (kallikrein related peptidase 15): ExTRI, NTNU curated; PMID 7557447
- LEPR (leptin receptor): GEREDB; PMID 17393179
- LRP1 (LDL receptor related protein 1): ExTRI, HTRI, NTNU curated; PMID 12551936
- MAPK1 (mitogen-activated protein kinase 1): ExTRI, NTNU curated; PMID 16338464
- MGAT1 (alpha-1,3-mannosyl-glycoprotein 2-beta-N-acetylglucosaminyltransferase): ExTRI, NTNU curated; PMID 22869740
- MIR145 (microRNA 145): ExTRI, NTNU curated; PMID 24631504
- MPO (myeloperoxidase): ExTRI, NTNU curated; PMID 14668325
- MTTP (microsomal triglyceride transfer protein): GEREDB; PMID 16226723
- NDRG1 (N-myc downstream regulated 1): GEREDB; PMID 10676663
- NOTCH4 (notch receptor 4): TRRUST; PMID 20436223
- NOX4 (NADPH oxidase 4): ExTRI, GEREDB, GOA, NTNU curated; PMID 20622120, 31023188
- OLR1 (oxidized low density lipoprotein receptor 1): ExTRI, NTNU curated; PMID 11795293
- PAPPA (pappalysin 1): GEREDB; PMID 16388849
- PDE3B (phosphodiesterase 3B): GEREDB; PMID 12729899
- PDGFRB (platelet derived growth factor receptor beta): GEREDB; PMID 18332871
- PLPP1 (phospholipid phosphatase 1): ExTRI, NTNU curated; PMID 24955089
- PRKCE (protein kinase C epsilon): ExTRI, NTNU curated; PMID 18945988
- PRPS1 (phosphoribosyl pyrophosphate synthetase 1): ExTRI, NTNU curated; PMID 24164426
- RB1 (RB transcriptional corepressor 1): NTNU curated; PMID 22472882
- RBP7 (retinol binding protein 7): ExTRI; PMID 18840764
- RGS5 (regulator of G protein signaling 5): ExTRI, NTNU curated; PMID 22962432
- RORC (RAR related orphan receptor C): ExTRI, GEREDB, NTNU curated; PMID 19737866, 9702045
- S100A2 (S100 calcium binding protein A2): GEREDB; PMID 19859558
- SCNN1A (sodium channel epithelial 1 subunit alpha): ExTRI, NTNU curated; PMID 22169011
- SIRT3 (sirtuin 3): ExTRI, NTNU curated; PMID 21454513
- SLC1A2 (solute carrier family 1 member 2): ExTRI, NTNU curated; PMID 17213861
- SLC1A3 (solute carrier family 1 member 3): ExTRI, NTNU curated; PMID 17213861
- SOCS7 (suppressor of cytokine signaling 7): TRRUST; PMID 20357037
- SREBF1 (sterol regulatory element binding transcription factor 1): ExTRI, NTNU curated; PMID 12730331, 15060163
- TAFAZZIN (tafazzin, phospholipid-lysophospholipid transacylase): ExTRI; PMID 19769530
- TBXAS1 (thromboxane A synthase 1): ExTRI, NTNU curated; PMID 10930400
- TFF2 (trefoil factor 2): ExTRI, GEREDB, NTNU curated; PMID 14759512, 17118693
- TGFBRAP1 (transforming growth factor beta receptor associated protein 1): NTNU curated; PMID 20466759
- TIMP3 (TIMP metallopeptidase inhibitor 3): NTNU curated; PMID 22472882
- TLCD3B (TLC domain containing 3B): ExTRI, NTNU curated; PMID 23275342
- TNFSF10 (TNF superfamily member 10): CytReg; PMID 21846721
- TNIP1 (TNFAIP3 interacting protein 1): ExTRI, NTNU curated; PMID 22001530

Transcription factor: PPARG (peroxisome proliferator activated receptor gamma)
